Organism: Homo sapiens
Source: PhosphoSitePlus regulatory sites

Modified sites with a known effect (1):
- S209 phosphorylation: GGTTRIFsVTNGGQE | domain Amino_oxidase | function: protein degradation; enzymatic activity, inhibited; protein conformation | PMID 19645722; 19650872

Protein: MAOA (monoamine oxidase A)
Protein type: Amino Acid Metabolism - arginine and proline; Amino Acid Metabolism - glycine, serine and threonine; Amino Acid Metabolism - histidine; Amino Acid Metabolism - phenylalanine; Amino Acid Metabolism - tryptophan; Amino Acid Metabolism - tyrosine; EC 1.4.3.4; Membrane protein, integral; Oxidoreductase; Xenobiotic Metabolism - drug metabolism - cytochrome P450
UniProt: P21397
